IRF4: pathway-derived functional interactions
Reactome functional interaction network. Organism: Homo sapiens.

- IRF4 acts on [activation, same complex] BCL6.
- IRF4 acts on [expression control, same reaction] SMARCE1.
- IRF4 acts on [expression control] APP, ASCL1, CCNK, CCR7, CD19, CD37, CD44, CD70, CD79A, CEACAM21, CHD6, CIITA, CORO1A, CRTAM, CSF2, DEAF1, DMRT2, EHF, GATA3, GFI1, GPR183, GRHL3, GSC, HOXC5, HOXC6, HSH2D, HVCN1, IFI27, IFIT1, IKZF3, IL20RB, IL23R, IL4I1, IRAG2, IRF2, JUP, LAT, LCP1, LITAF, LY86, MACC1, MAP3K5, NCOA3, NKG7, NPNT, OPTN, PKP1, PLCG2, PSTPIP1, PTPRC, RECQL5, RHOH, RUNX3, SP140, SPIB, SRCAP, TLR10, TLR7, TNFRSF17, TRAF3, TRIM37, WWOX, YAP1.
- IRF4 acts on and is acted on by [expression control] POU2F2.
- IRF4 inhibits (-) [inhibition] EGR2, PARP14.
- IRF4 inhibits (-) and is acted on by [expression control, inhibition] STAT6.
- IRF4 is acted on by [expression control] BCL11A, BCLAF1, CEBPB, CHD2, EBF1, EP300, FOS, JUN, JUND, MAX, MYC, NFKB1, PRDM1, REL, RELA, STAT1.
- IRF4 is functionally linked, without direction, to [same complex, shared input] MAF, NFATC1, NFATC2, NFATC3.
- IRF4 is functionally linked, without direction, to [same reaction] ACTB, ACTL6A, ARID1A, ARID1B, BCL7A, BCL7B, BCL7C, DPF1, DPF2, DPF3, MITF, SMARCA2, SMARCA4, SMARCB1, SMARCC1, SMARCC2, SMARCD1, SMARCD2, SMARCD3, SS18, SS18L1, USF1.